Organism: Mus musculus

Receptors in cell-cell communication lists:
1. Esr1 (Estrogen receptor): listed by MEBOCOST; metabolite nuclear receptor; PMID 27471150

Ligand: Estriol